# Ribulose-phosphate 3-epimerase (gene RPE, UniProt Q96AT9, HMDBP07173, locus 2q32-q33.3); also called Ribulose-5-phosphate-3-epimerase

Organism: Homo sapiens
Type: enzyme
EC: 5.1.3.1
General function: Involved in catalytic activity
Specific function: Catalyzes the reversible epimerization of D-ribulose 5-phosphate to D-xylulose 5-phosphate.
Domains: Ribul_P_3_epim (PF00834)

## Reactions
D-Ribulose 5-phosphate = Xylulose 5-phosphate (experimental data; R01529)

## Pathways
Glucose-6-phosphate dehydrogenase deficiency (SMP00518); Pentose and glucuronate interconversions (map00040); pentose phosphate pathway; Pentose phosphate pathway (map00030); Ribose-5-phosphate isomerase deficiency (SMP00519); Transaldolase deficiency (SMP00520)

## Associated metabolites
Angiotensin II; D-Ribulose 5-phosphate; Xylulose 5-phosphate

## Gene Ontology
Biological process: pentose-phosphate shunt
Cellular component: cytosol
Function: racemase and epimerase activity, acting on carbohydrates and derivatives; isomerase activity; racemase and epimerase activity; ribulose-phosphate 3-epimerase activity; catalytic activity
Molecular function: metal ion binding; ribulose-phosphate 3-epimerase activity
Process: metabolic process; primary metabolic process; carbohydrate metabolic process

## References
PMID 14702039, PMID 15489334, PMID 11124703